A KEGG ortholog group

Functional classification
- KEGG Orthology (KO) > Brite Hierarchies > Protein families: genetic information processing > Membrane trafficking
- Membrane trafficking > Endosome - Lysosome transport > Others > Others

Name of this ortholog: regulator of MON1-CCZ1 complex
KEGG ortholog K24763
Symbol: RMC1

Genes in model organisms
- Homo sapiens (human): RMC1
- Mus musculus (house mouse): Rmc1
- Drosophila melanogaster (fruit fly): Bulli
- Caenorhabditis elegans (nematode): Y50D4A.4
- Arabidopsis thaliana (thale cress): AT3G12010
- Rattus norvegicus (rat): Rmc1
- Danio rerio (zebrafish): rmc1
- Oryza sativa japonica (Japanese rice): 107275261

References
- Loftus SK et al. Murine model of Niemann-Pick C disease: mutation in a cholesterol homeostasis gene. Science 277:232-5 (1997) PMID:9211850
